Reaction catalysed:
- tRNA(Cys) + L-cysteine + ATP = L-cysteinyl-tRNA(Cys) + AMP + diphosphate
Rhea reactions: tRNA(Cys) + L-cysteine + ATP = L-cysteinyl-tRNA(Cys) + AMP + diphosphate (RHEA:17773)
Cofactors recorded on its proteins: Zn(2+) (738)

- Listeria innocua serovar 6a (strain ATCC BAA-680 / CLIP 11262): cysS (Q92F36)
- Listeria monocytogenes serotype 4a (strain HCC23): cysS (B8DF15)
- Listeria monocytogenes serotype 4b (strain CLIP80459): cysS (C1KYH2)
- Listeria monocytogenes serotype 4b (strain F2365): cysS (Q724H3)
- Listeria monocytogenes serovar 1/2a (strain ATCC BAA-679 / EGD-e): cysS (Q8YAB1)
- Listeria welshimeri serovar 6b (strain ATCC 35897 / DSM 20650 / CCUG 15529 / CIP 8149 / NCTC 11857 / SLCC 5334 / V8): cysS (A0AF38)
- Lysinibacillus sphaericus (strain C3-41): cysS (B1HNM3)
- Macaca fascicularis (Crab-eating macaque) (Cynomolgus monkey): CARS1 (Q4R550)
- Magnetococcus marinus (strain ATCC BAA-1437 / JCM 17883 / MC-1): cysS (A0L4P8)
- Malacoplasma penetrans (strain HF-2) (Mycoplasma penetrans): cysS (Q8EX28)
- Mannheimia succiniciproducens (strain KCTC 0769BP / MBEL55E): cysS (Q65UY1)
- Maricaulis maris (strain MCS10) (Caulobacter maris): cysS (Q0AM03)
- Maridesulfovibrio salexigens (strain ATCC 14822 / DSM 2638 / NCIMB 8403 / VKM B-1763) (Desulfovibrio salexigens): cysS (C6BS23)
- Marinobacter nauticus (strain ATCC 700491 / DSM 11845 / VT8) (Marinobacter aquaeolei): cysS (A1U1Q7)
- Marinomonas sp. (strain MWYL1): cysS (A6VX53)
- Mesomycoplasma hyopneumoniae (strain 232) (Mycoplasma hyopneumoniae): cysS (Q5ZZP6)
- Mesomycoplasma hyopneumoniae (strain 7448) (Mycoplasma hyopneumoniae): cysS (Q4A786)
- Mesomycoplasma hyopneumoniae (strain J / ATCC 25934 / NCTC 10110) (Mycoplasma hyopneumoniae): cysS (Q4A947)
- Mesoplasma florum (strain ATCC 33453 / NBRC 100688 / NCTC 11704 / L1) (Acholeplasma florum): cysS (Q6F230)
- Mesorhizobium japonicum (strain LMG 29417 / CECT 9101 / MAFF 303099) (Mesorhizobium loti (strain MAFF 303099)): cysS (Q984X8)
- Metallosphaera sedula (strain ATCC 51363 / DSM 5348 / JCM 9185 / NBRC 15509 / TH2): cysS (A4YIG5)
- Methanococcus aeolicus (strain ATCC BAA-1280 / DSM 17508 / OCM 812 / Nankai-3): cysS (A6UWT0)
- Methanococcus maripaludis (strain C6 / ATCC BAA-1332): cysS (A9AAN8)
- Methanococcus maripaludis (strain C7 / ATCC BAA-1331): cysS (A6VG07)
- Methanococcus maripaludis (strain DSM 14266 / JCM 13030 / NBRC 101832 / S2 / LL): cysS (Q6LYD1)
- Methanococcus vannielii (strain ATCC 35089 / DSM 1224 / JCM 13029 / OCM 148 / SB): cysS (A6UP68)
- Methanosarcina acetivorans (strain ATCC 35395 / DSM 2834 / JCM 12185 / C2A): cysS (Q8TSP6)
- Methanosarcina barkeri (strain Fusaro / DSM 804): cysS (Q46BZ5)
- Methanosarcina mazei (strain ATCC BAA-159 / DSM 3647 / Goe1 / Go1 / JCM 11833 / OCM 88) (Methanosarcina frisia): cysS (Q8PVQ1)
- Methylibium petroleiphilum (strain ATCC BAA-1232 / LMG 22953 / PM1): cysS (A2SIM2)
- Methylobacillus flagellatus (strain ATCC 51484 / DSM 6875 / VKM B-1610 / KT): cysS (Q1H417)
- Methylocella silvestris (strain DSM 15510 / CIP 108128 / LMG 27833 / NCIMB 13906 / BL2): cysS (B8EMY2)
- Methylococcus capsulatus (strain ATCC 33009 / NCIMB 11132 / Bath): cysS (Q60BG8)
- Micrococcus luteus (strain ATCC 4698 / DSM 20030 / JCM 1464 / CCM 169 / CCUG 5858 / IAM 1056 / NBRC 3333 / NCIMB 9278 / NCTC 2665 / VKM Ac-2230) (Micrococcus lysodeikticus): cysS (C5C8X5)
- Microcystis aeruginosa (strain NIES-843 / IAM M-2473): cysS (B0JJL5)
- Moorella thermoacetica (strain ATCC 39073 / JCM 9320): cysS (Q2RFM3)
- Mus musculus (Mouse): Cars1 (Q9ER72), Cars2 (Q8BYM8)
- Mycobacterium avium (strain 104): cysS (A0QAB5)
- Mycobacterium bovis (strain ATCC BAA-935 / AF2122/97): cysS (P0A635)
- Mycobacterium bovis (strain BCG / Pasteur 1173P2): cysS (A1KPR6)
- Mycobacterium bovis (strain BCG / Tokyo 172 / ATCC 35737 / TMC 1019): cysS (C1AI39)
- Mycobacterium leprae (strain Br4923): cysS (B8ZUA9)
- Mycobacterium leprae (strain TN): cysS (P57990)
- Mycobacterium marinum (strain ATCC BAA-535 / M): cysS (B2HJ21)
- Mycobacterium sp. (strain JLS): cysS (A3Q6W0)
- Mycobacterium sp. (strain KMS): cysS (A1UMF5)
- Mycobacterium sp. (strain MCS): cysS (Q1B2P3)
- Mycobacterium tuberculosis (strain ATCC 25177 / H37Ra): cysS (A5U8Q5)
- Mycobacterium tuberculosis (strain ATCC 25618 / H37Rv): cysS (P9WFW1)
- Mycobacterium tuberculosis (strain CDC 1551 / Oshkosh): cysS (P9WFW0)
- Mycobacterium ulcerans (strain Agy99): cysS (A0PV27)
- Mycolicibacterium gilvum (strain PYR-GCK) (Mycobacterium gilvum (strain PYR-GCK)): cysS (A4T5K9)
- Mycolicibacterium paratuberculosis (strain ATCC BAA-968 / K-10) (Mycobacterium paratuberculosis): cysS (Q743W3)
- Mycolicibacterium smegmatis (strain ATCC 700084 / mc(2)155) (Mycobacterium smegmatis): cysS (A0R558)
- Mycolicibacterium vanbaalenii (strain DSM 7251 / JCM 13017 / BCRC 16820 / KCTC 9966 / NRRL B-24157 / PYR-1) (Mycobacterium vanbaalenii): cysS (A1TG09)
- Mycoplasma capricolum subsp. capricolum (strain California kid / ATCC 27343 / NCTC 10154): cysS (Q2ST11)
- Mycoplasma mobile (strain ATCC 43663 / 163K / NCTC 11711) (Mesomycoplasma mobile): cysS (Q6KIE2)
- Mycoplasma mycoides subsp. mycoides SC (strain CCUG 32753 / NCTC 10114 / PG1): cysS (Q6MS23)
- Mycoplasmoides gallisepticum (strain R(low / passage 15 / clone 2)) (Mycoplasma gallisepticum): cysS (Q7NAH7)
- Mycoplasmoides genitalium (strain ATCC 33530 / DSM 19775 / NCTC 10195 / G37) (Mycoplasma genitalium): cysS (P47495)
- Mycoplasmoides pneumoniae (strain ATCC 29342 / M129 / Subtype 1) (Mycoplasma pneumoniae): cysS (P75423)
- Mycoplasmopsis pulmonis (strain UAB CTIP) (Mycoplasma pulmonis): cysS (Q98R33)
- Nanoarchaeum equitans (strain Kin4-M): cysS (Q74MI1)
- Neisseria gonorrhoeae (strain ATCC 700825 / FA 1090): cysS (Q5F5D6)
- Neisseria meningitidis serogroup A / serotype 4A (strain DSM 15465 / Z2491): cysS (Q9JWJ3)
- Neisseria meningitidis serogroup B (strain ATCC BAA-335 / MC58): cysS (Q9JXE6)
- Nitratidesulfovibrio vulgaris (strain ATCC 29579 / DSM 644 / CCUG 34227 / NCIMB 8303 / VKM B-1760 / Hildenborough) (Desulfovibrio vulgaris): cysS (Q72BQ5)
- Nitratidesulfovibrio vulgaris (strain DP4) (Desulfovibrio vulgaris): cysS (A1VDQ5)
- Nitratidesulfovibrio vulgaris (strain DSM 19637 / Miyazaki F) (Desulfovibrio vulgaris): cysS (B8DKL0)
- Nitratiruptor sp. (strain SB155-2): cysS (A6Q401)
- Nitrobacter hamburgensis (strain DSM 10229 / NCIMB 13809 / X14): cysS (Q1QN87)
- Nitrobacter winogradskyi (strain ATCC 25391 / DSM 10237 / CIP 104748 / NCIMB 11846 / Nb-255): cysS (Q3STA1)
- Nitrosococcus oceani (strain ATCC 19707 / BCRC 17464 / JCM 30415 / NCIMB 11848 / C-107): cysS (Q3J8Y9)
- Nitrosomonas europaea (strain ATCC 19718 / CIP 103999 / KCTC 2705 / NBRC 14298): cysS (Q82Y45)
- Nitrosomonas eutropha (strain DSM 101675 / C91 / Nm57): cysS (Q0AJJ4)
- Nitrosospira multiformis (strain ATCC 25196 / NCIMB 11849 / C 71): cysS (Q2Y7U5)
- Nocardia farcinica (strain IFM 10152): cysS (Q5Z2R1)
- Nocardioides sp. (strain ATCC BAA-499 / JS614): cysS (A1SNY3)
- Nostoc sp. (strain PCC 7120 / SAG 25.82 / UTEX 2576): cysS (Q8YXW5)
- Novosphingobium aromaticivorans (strain ATCC 700278 / DSM 12444 / CCUG 56034 / CIP 105152 / NBRC 16084 / F199): cysS (Q2G5Q6)
- Oceanobacillus iheyensis (strain DSM 14371 / CIP 107618 / JCM 11309 / KCTC 3954 / HTE831): cysS (Q8ETZ9)
- Oenococcus oeni (strain ATCC BAA-331 / PSU-1): cysS (Q04DQ8)
- Oleidesulfovibrio alaskensis (strain ATCC BAA-1058 / DSM 17464 / G20) (Desulfovibrio alaskensis): cysS (Q30ZH8)
- Onion yellows phytoplasma (strain OY-M): cysS (Q6YR75)
- Opitutus terrae (strain DSM 11246 / JCM 15787 / PB90-1): cysS (B1ZSX8)
- Orientia tsutsugamushi (strain Boryong) (Rickettsia tsutsugamushi): cysS (A5CFB8)
- Orientia tsutsugamushi (strain Ikeda) (Rickettsia tsutsugamushi): cysS (B3CRX9)
- Oryza sativa subsp. japonica (Rice): Os09g0556500 (Q0IZQ2)
- Paenarthrobacter aurescens (strain TC1): cysS (A1R383)
- Parabacteroides distasonis (strain ATCC 8503 / DSM 20701 / CIP 104284 / JCM 5825 / NCTC 11152): cysS (A6LFT6)
- Paraburkholderia xenovorans (strain LB400): cysS (Q13X60)
- Paracidovorax citrulli (strain AAC00-1) (Acidovorax citrulli): cysS (A1TPK8)
- Paracoccus denitrificans (strain Pd 1222): cysS (A1B9D5)
- Paramagnetospirillum magneticum (strain ATCC 700264 / AMB-1) (Magnetospirillum magneticum): cysS (Q2W7Y5)
- Parasynechococcus marenigrum (strain WH8102): cysS (Q7U8C0)
- Parvibaculum lavamentivorans (strain DS-1 / DSM 13023 / NCIMB 13966): cysS (A7HWJ0)
- Pasteurella multocida (strain Pm70): cysS (P57890)
- Pectobacterium atrosepticum (strain SCRI 1043 / ATCC BAA-672) (Erwinia carotovora subsp. atroseptica): cysS (Q6D2E4)
- Pectobacterium carotovorum subsp. carotovorum (strain PC1): cysS (C6DAX2)
- Pediococcus pentosaceus (strain ATCC 25745 / CCUG 21536 / LMG 10740 / 183-1w): cysS (Q03E41)
- Pelagibacter ubique (strain HTCC1062): cysS (Q4FLI7)
- Pelobacter propionicus (strain DSM 2379 / NBRC 103807 / OttBd1): cysS (A1AK01)
- Pelotomaculum thermopropionicum (strain DSM 13744 / JCM 10971 / SI): cysS (A5D5M0)
- Persephonella marina (strain DSM 14350 / EX-H1): cysS (C0QRE6)
- Petrotoga mobilis (strain DSM 10674 / SJ95): cysS (A9BGT9)
- Phenylobacterium zucineum (strain HLK1): cysS (B4RE90)
- Phocaeicola vulgatus (strain ATCC 8482 / DSM 1447 / JCM 5826 / CCUG 4940 / NBRC 14291 / NCTC 11154) (Bacteroides vulgatus): cysS (A6KZ38)
- Photobacterium profundum (strain SS9): cysS1 (Q6LT67), cysS2 (Q6LHY2)
- Photorhabdus laumondii subsp. laumondii (strain DSM 15139 / CIP 105565 / TT01) (Photorhabdus luminescens subsp. laumondii): cysS (Q7N0S5)
- Picosynechococcus sp. (strain ATCC 27264 / PCC 7002 / PR-6) (Agmenellum quadruplicatum): cysS (B1XND1)
- Polaromonas naphthalenivorans (strain CJ2): cysS (A1VRB4)
- Polaromonas sp. (strain JS666 / ATCC BAA-500): cysS (Q129L2)
- Polynucleobacter asymbioticus (strain DSM 18221 / CIP 109841 / QLW-P1DMWA-1) (Polynucleobacter necessarius subsp. asymbioticus): cysS (A4SX62)
- Polynucleobacter necessarius subsp. necessarius (strain STIR1): cysS (B1XUY8)
- Porphyromonas gingivalis (strain ATCC BAA-308 / W83): cysS (Q7MTR6)
- Prochlorococcus marinus (strain AS9601): cysS (A2BS39)
- Prochlorococcus marinus (strain MIT 9215): cysS (A8G5S9)
- Prochlorococcus marinus (strain MIT 9301): cysS (A3PDX8)
- Prochlorococcus marinus (strain MIT 9303): cysS (A2C808)
- Prochlorococcus marinus (strain MIT 9312): cysS (Q319Z9)
- Prochlorococcus marinus (strain MIT 9313): cysS (Q7V6K0)
- Prochlorococcus marinus (strain MIT 9515): cysS (A2BXK1)
- Prochlorococcus marinus (strain NATL1A): cysS (A2C3T6)
- Prochlorococcus marinus (strain NATL2A): cysS (Q46JT8)
- Prochlorococcus marinus (strain SARG / CCMP1375 / SS120): cysS (Q7VB63)
- Prochlorococcus marinus subsp. pastoris (strain CCMP1986 / NIES-2087 / MED4): cysS (Q7V0W1)
- Proteus mirabilis (strain HI4320): cysS (B4F1M6)
- Protochlamydia amoebophila (strain UWE25): cysS (Q6MBU0)
- Pseudarthrobacter chlorophenolicus (strain ATCC 700700 / DSM 12829 / CIP 107037 / JCM 12360 / KCTC 9906 / NCIMB 13794 / A6) (Arthrobacter chlorophenolicus): cysS (B8HCR7)
- Pseudoalteromonas translucida (strain TAC 125): cysS (Q3IF51)
- Pseudomonas aeruginosa (strain ATCC 15692 / DSM 22644 / CIP 104116 / JCM 14847 / LMG 12228 / 1C / PRS 101 / PAO1): cysS (Q9I2U7)
- Pseudomonas aeruginosa (strain LESB58): cysS (B7VB84)
- Pseudomonas aeruginosa (strain UCBPP-PA14): cysS (Q02KT6)
- Pseudomonas entomophila (strain DSM 28517 / CCUG 61470 / CECT 7985 / L48): cysS (Q1IBP9)
- Pseudomonas fluorescens (strain ATCC BAA-477 / NRRL B-23932 / Pf-5): cysS (Q4K9S1)
- Pseudomonas fluorescens (strain Pf0-1): cysS (Q3KA28)
- Pseudomonas fluorescens (strain SBW25): cysS (C3JYD3)
- Pseudomonas paraeruginosa (strain DSM 24068 / PA7) (Pseudomonas aeruginosa (strain PA7)): cysS (A6V727)
- Pseudomonas putida (strain ATCC 47054 / DSM 6125 / CFBP 8728 / NCIMB 11950 / KT2440): cysS (Q88IU4)
- Pseudomonas putida (strain ATCC 700007 / DSM 6899 / JCM 31910 / BCRC 17059 / LMG 24140 / F1): cysS (A5W458)
- Pseudomonas putida (strain GB-1): cysS (B0KUU0)
- Pseudomonas putida (strain W619): cysS (B1J805)
- Pseudomonas savastanoi pv. phaseolicola (strain 1448A / Race 6) (Pseudomonas syringae pv. phaseolicola (strain 1448A / Race 6)): cysS (Q48L06)
- Pseudomonas syringae pv. syringae (strain B728a): cysS (Q4ZVN9)
- Pseudomonas syringae pv. tomato (strain ATCC BAA-871 / DC3000): cysS (Q87YQ2)
- Pseudothermotoga lettingae (strain ATCC BAA-301 / DSM 14385 / NBRC 107922 / TMO) (Thermotoga lettingae): cysS (A8F596)
- Psychrobacter arcticus (strain DSM 17307 / VKM B-2377 / 273-4): cysS (Q4FRZ9)
- Psychrobacter cryohalolentis (strain ATCC BAA-1226 / DSM 17306 / VKM B-2378 / K5): cysS (Q1QC19)
- Psychrobacter sp. (strain PRwf-1): cysS (A5WEW9)
- Pyrobaculum aerophilum (strain ATCC 51768 / DSM 7523 / JCM 9630 / CIP 104966 / NBRC 100827 / IM2): cysS (Q8ZYD8)
- Pyrobaculum arsenaticum (strain DSM 13514 / JCM 11321 / PZ6): cysS (A4WH15)
- Pyrobaculum calidifontis (strain DSM 21063 / JCM 11548 / VA1): cysS (A3MS54)
- Pyrobaculum islandicum (strain DSM 4184 / JCM 9189 / GEO3): cysS (A1RTJ7)
- Pyrobaculum neutrophilum (strain DSM 2338 / JCM 9278 / NBRC 100436 / V24Sta) (Thermoproteus neutrophilus): cysS (B1YA45)
- Pyrococcus abyssi (strain GE5 / Orsay): cysS (Q9UYV2)
- Pyrococcus furiosus (strain ATCC 43587 / DSM 3638 / JCM 8422 / Vc1): cysS (Q8U227)
- Pyrococcus horikoshii (strain ATCC 700860 / DSM 12428 / JCM 9974 / NBRC 100139 / OT-3): cysS (O58370)
- Ralstonia nicotianae (strain ATCC BAA-1114 / GMI1000) (Ralstonia solanacearum): cysS (Q8Y077)
- Ralstonia pickettii (strain 12J): cysS (B2U9P8)
- Renibacterium salmoninarum (strain ATCC 33209 / DSM 20767 / JCM 11484 / NBRC 15589 / NCIMB 2235): cysS (A9WLY4)
- Rhizobium etli (strain ATCC 51251 / DSM 11541 / JCM 21823 / NBRC 15573 / CFN 42): cysS (Q2KAA8)
- Rhizobium etli (strain CIAT 652): cysS (B3PUS4)
- Rhizobium johnstonii (strain DSM 114642 / LMG 32736 / 3841) (Rhizobium leguminosarum bv. viciae): cysS (Q1MJ22)
- Rhizobium leguminosarum bv. trifolii (strain WSM2304): cysS (B5ZWB3)
- Rhizobium meliloti (strain 1021) (Ensifer meliloti) (Sinorhizobium meliloti): cysS (Q92R20)
- Rhizobium rhizogenes (strain K84 / ATCC BAA-868) (Agrobacterium radiobacter): cysS (B9JCA5)
- Rhodococcus jostii (strain RHA1): cysS (Q0S888)
- Rhodococcus opacus (strain B4): cysS (C1BAC4)
- Rhodopirellula baltica (strain DSM 10527 / NCIMB 13988 / SH1): cysS (Q7US70)
- Rhodopseudomonas palustris (strain ATCC BAA-98 / CGA009): cysS (Q6N8A7)
- Rhodopseudomonas palustris (strain BisA53): cysS (Q07Q42)
- Rhodopseudomonas palustris (strain BisB18): cysS (Q216P6)
- Rhodopseudomonas palustris (strain BisB5): cysS (Q139D9)
- Rhodopseudomonas palustris (strain HaA2): cysS (Q2IUP0)
- Rhodopseudomonas palustris (strain TIE-1): cysS (B3QCS4)
- Rhodospirillum centenum (strain ATCC 51521 / SW): cysS (B6ISG4)
- Rhodospirillum rubrum (strain ATCC 11170 / ATH 1.1.1 / DSM 467 / LMG 4362 / NCIMB 8255 / S1): cysS (Q2RWK2)
- Rickettsia africae (strain ESF-5): cysS (C3PMC1)
- Rickettsia akari (strain Hartford): cysS (A8GM31)
- Rickettsia bellii (strain OSU 85-389): cysS (A8GUK2)
- Rickettsia bellii (strain RML369-C): cysS (Q1RH02)
- Rickettsia canadensis (strain McKiel): cysS (A8EXE9)
- Rickettsia conorii (strain ATCC VR-613 / Malish 7): cysS (Q92JF6)
- Rickettsia felis (strain ATCC VR-1525 / URRWXCal2) (Rickettsia azadi): cysS (Q4UND9)
- Rickettsia massiliae (strain Mtu5): cysS (A8F0I8)
- Rickettsia peacockii (strain Rustic): cysS (C4K199)
- Rickettsia prowazekii (strain Madrid E): cysS (Q9ZE62)
- Rickettsia rickettsii (strain Iowa): cysS (B0BW37)
- Rickettsia rickettsii (strain Sheila Smith): cysS (A8GQP6)
- Rickettsia typhi (strain ATCC VR-144 / Wilmington): cysS (Q68XV4)
- Rippkaea orientalis (strain PCC 8801 / RF-1) (Cyanothece sp. (strain PCC 8801)): cysS (B7JUH4)
- Roseobacter denitrificans (strain ATCC 33942 / OCh 114) (Erythrobacter sp. (strain OCh 114)) (Roseobacter denitrificans): cysS (Q164A4)
- Rubrobacter xylanophilus (strain DSM 9941 / JCM 11954 / NBRC 16129 / PRD-1): cysS (Q1AU11)
- Ruegeria pomeroyi (strain ATCC 700808 / DSM 15171 / DSS-3) (Silicibacter pomeroyi): cysS (Q5LRJ6)
- Ruegeria sp. (strain TM1040) (Silicibacter sp.): cysS (Q1GHI0)
- Saccharolobus solfataricus (strain ATCC 35092 / DSM 1617 / JCM 11322 / P2) (Sulfolobus solfataricus): cysS (Q97WE6)
- Saccharomyces cerevisiae (strain ATCC 204508 / S288c) (Baker's yeast): YNL247W (P53852)
- Saccharophagus degradans (strain 2-40 / ATCC 43961 / DSM 17024): cysS (Q21JG6)
- Saccharopolyspora erythraea (strain ATCC 11635 / DSM 40517 / JCM 4748 / NBRC 13426 / NCIMB 8594 / NRRL 2338): cysS (A4F6W7)
- Salinibacter ruber (strain DSM 13855 / M31): cysS (Q2S3T5)
- Salmonella agona (strain SL483): cysS (B5EYD7)
- Salmonella arizonae (strain ATCC BAA-731 / CDC346-86 / RSK2980): cysS (A9MLA7)
- Salmonella choleraesuis (strain SC-B67): cysS (Q57S29)
- Salmonella dublin (strain CT_02021853): cysS (B5FLP7)
- Salmonella enteritidis PT4 (strain P125109): cysS (B5QUV0)
- Salmonella gallinarum (strain 287/91 / NCTC 13346): cysS (B5R6X0)
- Salmonella heidelberg (strain SL476): cysS (B4TA89)
- Salmonella newport (strain SL254): cysS (B4SXP2)
- Salmonella paratyphi A (strain AKU_12601): cysS (B5BCZ8)
- Salmonella paratyphi A (strain ATCC 9150 / SARB42): cysS (Q5PCE2)
- Salmonella paratyphi B (strain ATCC BAA-1250 / SPB7): cysS (A9MW31)
- Salmonella paratyphi C (strain RKS4594): cysS (C0PVI8)
- Salmonella schwarzengrund (strain CVM19633): cysS (B4TN59)
- Salmonella typhi: cysS (Q8Z8P6)
- Salmonella typhimurium (strain LT2 / SGSC1412 / ATCC 700720): cysS (Q8ZR68)
- Schizosaccharomyces pombe (strain 972 / ATCC 24843) (Fission yeast): SPAC29E6.06c (Q09860)
- Serratia proteamaculans (strain 568): cysS (A8GAY0)
- Shewanella amazonensis (strain ATCC BAA-1098 / SB2B): cysS (A1S4X2)
- Shewanella baltica (strain OS155 / ATCC BAA-1091): cysS (A3D302)
- Shewanella baltica (strain OS185): cysS (A6WLP8)
- Shewanella baltica (strain OS195): cysS (A9KWH4)
- Shewanella baltica (strain OS223): cysS (B8E5F2)
- Shewanella denitrificans (strain OS217 / ATCC BAA-1090 / DSM 15013): cysS (Q12L98)
- Shewanella frigidimarina (strain NCIMB 400): cysS (Q07ZX5)
- Shewanella halifaxensis (strain HAW-EB4): cysS (B0TLV2)
- Shewanella loihica (strain ATCC BAA-1088 / PV-4): cysS (A3QFX9)
- Shewanella oneidensis (strain ATCC 700550 / JCM 31522 / CIP 106686 / LMG 19005 / NCIMB 14063 / MR-1): cysS (Q8EG22)
- Shewanella pealeana (strain ATCC 700345 / ANG-SQ1): cysS (A8H617)
- Shewanella piezotolerans (strain WP3 / JCM 13877): cysS (B8CRG0)
- Shewanella putrefaciens (strain CN-32 / ATCC BAA-453): cysS (A4Y5H9)
- Shewanella sediminis (strain HAW-EB3): cysS (A8FTH6)
- Shewanella sp. (strain ANA-3): cysS (A0KYM2)
- Shewanella sp. (strain MR-4): cysS (Q0HH98)
- Shewanella sp. (strain MR-7): cysS (Q0HTK4)
- Shewanella sp. (strain W3-18-1): cysS (A1RL92)
- Shewanella woodyi (strain ATCC 51908 / MS32): cysS (B1KLU0)
- Shigella boydii serotype 18 (strain CDC 3083-94 / BS512): cysS (B2TTB3)
- Shigella boydii serotype 4 (strain Sb227): cysS (Q324Y3)
- Shigella dysenteriae serotype 1 (strain Sd197): cysS (Q32JL0)
- Shigella flexneri: cysS (Q83M27)
- Shigella flexneri serotype 5b (strain 8401): cysS (Q0T776)
- Shigella sonnei (strain Ss046): cysS (Q3Z4P5)
- Shouchella clausii (strain KSM-K16) (Alkalihalobacillus clausii): cysS (Q5WLT3)
- Sinorhizobium medicae (strain WSM419) (Ensifer medicae): cysS (A6U7D9)
- Sodalis glossinidius (strain morsitans): cysS (Q2NV45)
- Solibacter usitatus (strain Ellin6076): cysS (Q021Y7)
- Solidesulfovibrio magneticus (strain ATCC 700980 / DSM 13731 / RS-1) (Desulfovibrio magneticus): cysS (C4XSW5)
- Staphylococcus aureus (strain COL): cysS (Q5HIE5)
- Staphylococcus aureus (strain JH1): cysS (A6TZ06)
- Staphylococcus aureus (strain JH9): cysS (A5IQ83)
- Staphylococcus aureus (strain MRSA252): cysS (Q6GJD9)
- Staphylococcus aureus (strain MSSA476): cysS (Q6GBV8)
- Staphylococcus aureus (strain MW2): cysS (Q8NXY7)
- Staphylococcus aureus (strain Mu3 / ATCC 700698): cysS (A7WYU7)
- Staphylococcus aureus (strain Mu50 / ATCC 700699): cysS (Q932G0)
- Staphylococcus aureus (strain N315): cysS (Q99W73)
- Staphylococcus aureus (strain NCTC 8325 / PS 47): cysS (Q2G2M6)
- Staphylococcus aureus (strain Newman): cysS (A6QEI2)
- Staphylococcus aureus (strain USA300 / TCH1516): cysS (A8YZM7)
- Staphylococcus aureus (strain USA300): cysS (Q2FJB0)
- Staphylococcus aureus (strain bovine RF122 / ET3-1): cysS (Q2YSD1)
- Staphylococcus carnosus (strain TM300): cysS (B9DKW3)
- Staphylococcus epidermidis (strain ATCC 12228 / FDA PCI 1200): cysS (Q8CTU1)
- Staphylococcus epidermidis (strain ATCC 35984 / DSM 28319 / BCRC 17069 / CCUG 31568 / BM 3577 / RP62A): cysS (Q5HRM3)
- Staphylococcus haemolyticus (strain JCSC1435): cysS (Q4L3I9)
- Staphylococcus saprophyticus subsp. saprophyticus (strain ATCC 15305 / DSM 20229 / NCIMB 8711 / NCTC 7292 / S-41): cysS (Q49V39)
- Staphylococcus xylosus: cysS (P77986)
- Staphylothermus marinus (strain ATCC 43588 / DSM 3639 / JCM 9404 / F1): cysS (A3DLW5)
- Streptococcus agalactiae serotype III (strain NEM316): cysS (Q8E7F2)
- Streptococcus agalactiae serotype Ia (strain ATCC 27591 / A909 / CDC SS700): cysS (Q3K3G5)
- Streptococcus agalactiae serotype V (strain ATCC BAA-611 / 2603 V/R): cysS (Q8E1Z4)
- Streptococcus equi subsp. zooepidemicus (strain MGCS10565): cysS (B4U570)
- Streptococcus mutans serotype c (strain ATCC 700610 / UA159): cysS (Q8DWA9)
- Streptococcus pneumoniae (strain ATCC BAA-255 / R6): cysS (Q8DQS8)
- Streptococcus pneumoniae serotype 4 (strain ATCC BAA-334 / TIGR4): cysS (Q97S25)
- Streptococcus pyogenes serotype M1: cysS (Q99XZ9)
- Streptococcus pyogenes serotype M18 (strain MGAS8232): cysS (Q8NZD1)
- Streptococcus pyogenes serotype M28 (strain MGAS6180): cysS (Q48RA7)
- Streptococcus pyogenes serotype M3 (strain ATCC BAA-595 / MGAS315): cysS (P0DG32)
- Streptococcus pyogenes serotype M3 (strain SSI-1): cysS (P0DG33)
- Streptococcus pyogenes serotype M6 (strain ATCC BAA-946 / MGAS10394): cysS (Q5X9W5)
- Streptococcus thermophilus (strain ATCC BAA-250 / LMG 18311): cysS (Q5M6F6)
- Streptococcus thermophilus (strain CNRZ 1066): cysS (Q5M1W6)
- Streptomyces avermitilis (strain ATCC 31267 / DSM 46492 / JCM 5070 / NBRC 14893 / NCIMB 12804 / NRRL 8165 / MA-4680): cysS (Q82GD0)
- Streptomyces coelicolor (strain ATCC BAA-471 / A3(2) / M145): cysS (Q9L0Q6)
- Streptomyces griseus subsp. griseus (strain JCM 4626 / CBS 651.72 / NBRC 13350 / KCC S-0626 / ISP 5235): cysS (B1VS94)
- Stutzerimonas stutzeri (strain A1501) (Pseudomonas stutzeri): cysS (A4VL73)
- Sulfolobus acidocaldarius (strain ATCC 33909 / DSM 639 / JCM 8929 / NBRC 15157 / NCIMB 11770): cysS (Q4JCA6)
- Sulfurihydrogenibium sp. (strain YO3AOP1): cysS (B2V6B4)
- Sulfurimonas denitrificans (strain ATCC 33889 / DSM 1251) (Thiomicrospira denitrificans (strain ATCC 33889 / DSM 1251)): cysS (Q30R91)
- Sulfurisphaera tokodaii (strain DSM 16993 / JCM 10545 / NBRC 100140 / 7) (Sulfolobus tokodaii): cysS (Q96YC3)
- Sulfurovum sp. (strain NBC37-1): cysS (A6Q8G9)
- Symbiobacterium thermophilum (strain DSM 24528 / JCM 14929 / IAM 14863 / T): cysS (Q67JP9)
- Synechococcus elongatus (strain ATCC 33912 / PCC 7942 / FACHB-805) (Anacystis nidulans R2): cysS (Q31MM7)
- Synechococcus sp. (strain ATCC 27144 / PCC 6301 / SAUG 1402/1) (Anacystis nidulans): cysS (Q5MZA4)
- Synechococcus sp. (strain CC9605): cysS (Q3AI74)
- Synechococcus sp. (strain CC9902): cysS (Q3AZ17)
- Synechococcus sp. (strain JA-2-3B'a(2-13)) (Cyanobacteria bacterium Yellowstone B-Prime): cysS (Q2JKL2)
- Synechococcus sp. (strain JA-3-3Ab) (Cyanobacteria bacterium Yellowstone A-Prime): cysS (Q2JTF4)
- Synechococcus sp. (strain WH7803): cysS (A5GM79)
- Synechocystis sp. (strain ATCC 27184 / PCC 6803 / Kazusa): cysS (P74330)
- Syntrophobacter fumaroxidans (strain DSM 10017 / MPOB): cysS (A0LIR9)
- Syntrophotalea carbinolica (strain DSM 2380 / NBRC 103641 / GraBd1) (Pelobacter carbinolicus): cysS (Q3A8C9)
- Teredinibacter turnerae (strain ATCC 39867 / T7901): cysS (C5BI15)
- Thermoanaerobacter pseudethanolicus (strain ATCC 33223 / 39E) (Clostridium thermohydrosulfuricum): cysS (B0KCH9)
- Thermoanaerobacter sp. (strain X514): cysS (B0K5F6)
- Thermobifida fusca (strain YX): cysS (Q47TG4)
- Thermococcus gammatolerans (strain DSM 15229 / JCM 11827 / EJ3): cysS (C5A739)
- Thermococcus kodakarensis (strain ATCC BAA-918 / JCM 12380 / KOD1) (Pyrococcus kodakaraensis (strain KOD1)): cysS (Q5JD45)
- Thermococcus onnurineus (strain NA1): cysS (B6YUQ3)
- Thermodesulfovibrio yellowstonii (strain ATCC 51303 / DSM 11347 / YP87): cysS (B5YID4)
- Thermofilum pendens (strain DSM 2475 / Hrk 5): cysS (A1RYM3)
- Thermoplasma acidophilum (strain ATCC 25905 / DSM 1728 / JCM 9062 / NBRC 15155 / AMRC-C165): cysS (Q9HJ27)
- Thermoplasma volcanium (strain ATCC 51530 / DSM 4299 / JCM 9571 / NBRC 15438 / GSS1): cysS (Q978Z5)
- Thermosipho africanus (strain TCF52B): cysS (B7IFB7)
- Thermosipho melanesiensis (strain DSM 12029 / CIP 104789 / BI429): cysS (A6LJ41)
- Thermosynechococcus vestitus (strain NIES-2133 / IAM M-273 / BP-1): cysS (Q8DHW6)
- Thermotoga maritima (strain ATCC 43589 / DSM 3109 / JCM 10099 / NBRC 100826 / MSB8): cysS (Q9WZH8)
- Thermotoga neapolitana (strain ATCC 49049 / DSM 4359 / NBRC 107923 / NS-E): cysS (B9KAQ8)
- Thermotoga petrophila (strain ATCC BAA-488 / DSM 13995 / JCM 10881 / RKU-1): cysS (A5IJ66)
- Thermotoga sp. (strain RQ2): cysS (B1L7Y7)
- Thermus thermophilus (strain ATCC 27634 / DSM 579 / HB8): cysS (Q5SJV9)
- Thermus thermophilus (strain ATCC BAA-163 / DSM 7039 / HB27): cysS (Q72KB0)
- Thioalkalivibrio sulfidiphilus (strain HL-EbGR7): cysS (B8GNT5)
- Thiobacillus denitrificans (strain ATCC 25259 / T1): cysS (Q3SHN1)
- Tolumonas auensis (strain DSM 9187 / NBRC 110442 / TA 4): cysS (C4LG04)
- Treponema denticola (strain ATCC 35405 / DSM 14222 / CIP 103919 / JCM 8153 / KCTC 15104): cysS (Q73RJ6)
- Treponema pallidum (strain DSM 117211 / Nichols): cysS (O83129)
- Treponema pallidum subsp. pallidum (strain SS14): cysS (B2S239)
- Trichlorobacter lovleyi (strain ATCC BAA-1151 / DSM 17278 / SZ) (Geobacter lovleyi): cysS (B3E1P0)
- Trichodesmium erythraeum (strain IMS101): cysS (Q10XJ9)
- Trichormus variabilis (strain ATCC 29413 / PCC 7937) (Anabaena variabilis): cysS (Q3M6R3)
- Tropheryma whipplei (strain TW08/27) (Whipple's bacillus): cysS1 (Q83HS8), cysS2 (Q83HQ8)
- Tropheryma whipplei (strain Twist) (Whipple's bacillus): cysS1 (Q83GF1), cysS2 (Q83GH3)
- Ureaplasma parvum serovar 3 (strain ATCC 700970): cysS (Q9PR21)
- Variovorax paradoxus (strain S110): cysS (C5CPX0)
- Verminephrobacter eiseniae (strain EF01-2): cysS (A1WSL6)
- Vibrio atlanticus (strain LGP32) (Vibrio splendidus (strain Mel32)): cysS (B7VGZ1)
- Vibrio cholerae serotype O1 (strain ATCC 39315 / El Tor Inaba N16961): cysS (Q9KQZ9)
- Vibrio cholerae serotype O1 (strain ATCC 39541 / Classical Ogawa 395 / O395): cysS (A5F763)
- Vibrio cholerae serotype O1 (strain M66-2): cysS (C3LNF1)
- Vibrio parahaemolyticus serotype O3:K6 (strain RIMD 2210633): cysS (Q87QJ9)
- Vibrio vulnificus (strain CMCP6): cysS (Q8D8R1)
- Vibrio vulnificus (strain YJ016): cysS (Q7MLR5)
- Wigglesworthia glossinidia brevipalpis: cysS (Q8D2V9)
- Wolbachia pipientis subsp. Culex pipiens (strain wPip): cysS (B3CN54)
- Wolbachia pipientis wMel: cysS (Q73IL1)
- Wolbachia sp. subsp. Brugia malayi (strain TRS): cysS (Q5GRV6)
- Wolbachia sp. subsp. Drosophila simulans (strain wRi): cysS (C0R5B6)
- Wolinella succinogenes (strain ATCC 29543 / DSM 1740 / CCUG 13145 / JCM 31913 / LMG 7466 / NCTC 11488 / FDC 602W) (Vibrio succinogenes): cysS (Q7MA68)
- Xanthobacter versatilis: cysS (A7IPJ0)
- Xanthomonas campestris pv. campestris (strain 8004): cysS (Q4UVJ3)
- Xanthomonas campestris pv. campestris (strain ATCC 33913 / DSM 3586 / NCPPB 528 / LMG 568 / P 25): cysS (Q8P8J0)
- Xanthomonas citri pv. citri (strain 306): cysS (Q8PK23)
- Xanthomonas euvesicatoria pv. vesicatoria (strain 85-10) (Xanthomonas campestris pv. vesicatoria): cysS (Q3BSH9)
- Xanthomonas oryzae pv. oryzae (strain KACC10331 / KXO85): cysS (Q5GZD9)
- Xanthomonas oryzae pv. oryzae (strain MAFF 311018): cysS (Q2P2E8)
- Xenopus laevis (African clawed frog): cars1 (Q7ZWR2), cars2 (Q6PA41)
- Xenopus tropicalis (Western clawed frog) (Silurana tropicalis): cars1 (Q5M7N8), cars2 (Q6DJ95)
- Xylella fastidiosa (strain 9a5c): cysS (Q9PEN3)
- Xylella fastidiosa (strain Temecula1 / ATCC 700964): cysS (Q87EL7)
- Yersinia enterocolitica serotype O:8 / biotype 1B (strain NCTC 13174 / 8081): cysS (A1JNP9)
- Yersinia pestis: cysS (Q8ZCC0)
- Yersinia pestis (strain Pestoides F): cysS (A4TP63)
- Yersinia pestis bv. Antiqua (strain Angola): cysS (A9R253)
- Yersinia pestis bv. Antiqua (strain Antiqua): cysS (Q1C4U1)
- Yersinia pestis bv. Antiqua (strain Nepal516): cysS (Q1CKY1)
- Yersinia pseudotuberculosis serotype I (strain IP32953): cysS (Q66DK9)
- Yersinia pseudotuberculosis serotype IB (strain PB1/+): cysS (B2K7N2)
- Yersinia pseudotuberculosis serotype O:1b (strain IP 31758): cysS (A7FL46)
- Yersinia pseudotuberculosis serotype O:3 (strain YPIII): cysS (B1JHJ1)
- Zea mays (Maize): CPS1 (A0A1D6LAG9)
- Zymomonas mobilis subsp. mobilis (strain ATCC 31821 / ZM4 / CP4): cysS (Q5NR44)

This is EC 6.1.1.16, cysteine--tRNA ligase.
Other names: cysteine translase; cysteinyl-tRNA synthetase
Class: Ligases (EC 6.-.-.-) > Forming carbon-oxygen bonds (EC 6.1.-.-) > Ligases forming aminoacyl-tRNA and related compounds (EC 6.1.1.-) (part 2 of 2)
